enabled by EMC10 Scer
GO-CAM causal activity model. Organism: Saccharomyces cerevisiae S288C.

Activities:
1. activity of EMC10 [no data found: GO_REF:0000015]
   part of: biological_process [GO_REF:0000015]

Gene products: EMC10